Reaction: S-adenosyl-L-homocysteine + a 5-[(methylamino)methyl]-2-thiouridine34 in tRNA = S-adenosyl-L-methionine + a 5-carboxymethylaminomethyl-2-thiouridine34 in tRNA
Not balanced or not checked.
Compounds:
- S-adenosyl-L-homocysteine (MNXM1102167; chebi:57856), C14H20N6O5S, charge 0, SMILES NC1=NC=NC2=C1N=CN2[C@@H]1O[C@H](CSCC[C@H]([NH3+])C(=O)[O-])[C@@H](O)[C@H]1O
- a 5-[(methylamino)methyl]-2-thiouridine34 in tRNA (MNXM147921; metacycM:tRNA-Containing-5MeAminoMe-2-ThioU), C11H16N3O11P2S*2, charge -1, SMILES [*]OP(=O)([O-])OC[C@H]1O[C@@H](N2C=C(C[NH2+]C)C(=O)NC2=S)[C@H](O)[C@@H]1OP(=O)([O-])O[*]
- S-adenosyl-L-methionine (MNXM1363767; chebi:59789), C15H23N6O5S, charge 1, SMILES C[S+](CC[C@H]([NH3+])C(=O)[O-])C[C@H]1O[C@@H](N2C=NC3=C2N=CN=C3N)[C@H](O)[C@@H]1O
- a 5-carboxymethylaminomethyl-2-thiouridine34 in tRNA (MNXM722272; metacycM:tRNA-containing-5-CarbMeAminome-2-ThioU), C12H15N3O13P2S*2, charge -2, SMILES [*]OP(=O)([O-])OC[C@H]1O[C@@H](N2C=C(C[NH2+]CC(=O)[O-])C(=O)NC2=S)[C@H](O)[C@@H]1OP(=O)([O-])O[*]

The same reaction in each source database:
- ModelSEED: S-Adenosyl-L-methionine + tRNA-containing-5-CarbMeAminome-2-ThioU = S-Adenosyl-homocysteine + tRNA-Containing-5MeAminoMe-2-ThioU

Names: tRNA (5-methylaminomethyl-2-thiouridylate)-methyltransferase; RXN0-5144.c; tRNA 5-(aminomethyl)-2-thiouridylate-methyltransferase
EC numbers: 2.1.1.61 (tRNA 5-(aminomethyl)-2-thiouridylate-methyltransferase)
Source identifiers: ModelSEED rxn26124
MetaNetX MNXR177681
